BioModels BIOMD0000000818: Lee2008 - ERK and PI3K signal integration by Myc

Organism: Mammalia
Publication: PMID 18463697
Annotated as: PW:0000168, GO:0031647

Mechanisitc model of PI3K and ERK signal integration by Myc. ERK and PI3K regulated Myc satbility by phosphorylating the same. (PMID:18463697)

Compartments: Cell (size 1) GO:0005623

Species
- Myc: initial 0; UniProt P01106 MYC
- AKT: initial 0.6; UniProt P31749 AKT1
- AKTp: initial 0; UniProt P31749 AKT1
- PI3K: initial 1; UniProt P27986 PIK3R1
- GSK3B: initial 0.6; UniProt P49841 GSK3B
- GSK3Bp: initial 0; UniProt P49841 GSK3B
- ERK: initial 1; UniProt P27361 MAPK3
- Myc_ser62: initial 0; UniProt P01106 MYC
- Myc_thr58: initial 0; UniProt P01106 MYC
- GF: initial 1; NCIT:C20424
- Myc_total: initial 0; fixed; UniProt P01106 MYC

Reactions
1. Myc_synthesis: (nothing) => Myc
   modifier: GF (raises the rate)
   rate = Cell * facilitated_synthesis(kM, GF)
   NCIT:C18103
2. AKT phosphorylation: AKT => AKTp
   modifier: PI3K (raises the rate)
   rate = Cell * Facilitated_function(k_ap, PI3K, AKT, K_AP)
   GO:0006468
3. AKTp dephosphorylation: AKTp => AKT
   rate = Cell * Henri_Michaelis_Menten__irreversible(AKTp, K_AD, k_AD)
   GO:0006470
4. GSK3B phosphorylation: GSK3B => GSK3Bp
   modifier: AKTp (raises the rate)
   rate = Cell * Facilitated_function(k_GP, AKTp, GSK3B, K_GP)
   GO:0006468
5. GSK3Bp dephosphorylation: GSK3Bp => GSK3B
   rate = Cell * Henri_Michaelis_Menten__irreversible(GSK3Bp, K_GD, k_GD)
   GO:0006470
6. Myc_ser62 phosphorylation: Myc => Myc_ser62
   modifier: ERK (raises the rate)
   rate = Cell * Facilitated_function(k_MS, ERK, Myc, K_MS)
   GO:0006468
7. Myc_thr58 phosphorylation: Myc_ser62 => Myc_thr58
   modifier: GSK3B (raises the rate)
   rate = Cell * Facilitated_function(k_MT, GSK3B, Myc_ser62, K_MT)
   GO:0006468
8. Myc degradation: Myc => (nothing)
   rate = Cell * dM * Myc
   GO:0030163
9. Myc_ser62 degradation: Myc_ser62 => (nothing)
   rate = Cell * dMS * Myc_ser62
   GO:0030163
10. Myc_thr58 degradation: Myc_thr58 => (nothing)
   rate = Cell * dMT * Myc_thr58
   GO:0030163

Rules and equations
- Myc_total = Myc + Myc_ser62 + Myc_thr58

Functions
- Henri_Michaelis_Menten__irreversible(substrate, Km, V) = V * substrate / (Km + substrate)
- facilitated_synthesis(k, A) = k * A
- Facilitated_function(kcat, A, B, Km) = kcat * A * B / (Km + B)

Parameters
kM = 1 1/h; ERKmax (ERKmax*) = 1 1/h; K_GP = 0.01 nmol/l; k_GD = 72 nmol/(h*l); K_GD = 0.01 nmol/l; k_MS (k_MS*) = 2.3 1/h; K_MT = 0.01 nmol/l; dM = 2.08 1/h; dMS = 0.35 1/h; dMT = 2.08 1/h; PI3Kmax_ (PI3Kmax**) = 1 1/h; k_ap = 360 1/h
K_AP = 0.01 nmol/l; k_AD = 72 nmol/(h*l); K_AD = 0.01 nmol/l; k_GP = 360 1/h; K_MS = 0.01 nmol/l; k_MT = 0.4 1/h

Events
- erk: when time >= 1, set ERK = 0.1
- pi3k: when time >= 1, set PI3K = 0.1
- pi3k1: when time >= 4, set PI3K = 1
- pi3k2: when time >= 6, set PI3K = 0.1